MNXR177626: double-stranded uracil-DNA glycosylase

Reaction: base with lesion + DNA-containing-abasic-Sites = DNA containing a base with lesion + H2O
Not balanced or not checked.
Compounds:
- base with lesion (MNXM16228; seedM:cpd26021)
- DNA-containing-abasic-Sites (MNXM738921; seedM:cpd26908), C15H22O20P4*4, charge -4, SMILES [*]OP(=O)([O-])OC[C@H]1O[C@@H]([*])C[C@@H]1OP(=O)([O-])OC[C@H]1O[C@@H](O)C[C@@H]1OP(=O)([O-])OC[C@H]1O[C@@H]([*])C[C@@H]1OP(=O)([O-])O[*]
- DNA containing a base with lesion (MNXM17339; metacycM:CPD-8521), C15H21O19P4*5, charge -4, SMILES [*]OP(=O)([O-])OC[C@H]1O[C@@H]([*])C[C@@H]1OP(=O)([O-])OC[C@H]1O[C@@H]([*])C[C@@H]1OP(=O)([O-])OC[C@H]1O[C@@H]([*])C[C@@H]1OP(=O)([O-])O[*]
- H2O (WATER; mnx:WATER), H2O, charge 0, SMILES [H]O[H]
EC numbers: 3.2.2.28 (double-stranded uracil-DNA glycosylase)

The same reaction in each source database:
- ModelSEED rxn25993 (double-stranded uracil-DNA glycosylase; RXN0-1922.c): H2O + DNA containing a base with lesion = base with lesion + DNA-containing-abasic-Sites
